il6st (ZFIN:ZDB-GENE-080104-6)
Organism: Danio rerio
Type: Gene Ontology causal activity model

Annotated activities:
- il6st acts causally upstream of or within positive regulation of axon regeneration [mutant phenotype: PMID 24523552]